Pathway figure: Smooth Muscle Differentiation and Patterning in the Urinary Bladder
Paper: Smooth Muscle Differentiation and Patterning in the Urinary Bladder. Gregory Tasian, et al. Differentiation. ;80(0):106-117. PMC3712869, Figure 4
Automatic matches of the figure's words to Homo sapiens gene names (unchecked): SRF, BMP4, SHH, SMO, GLI2, FOXF1, FOXL1, FOXI1

Caption: Upon binding Shh, Ptc1 releases the inhibition of Smo. The effect of Shh on smooth muscle differentiation and patterning is mediated by Gli2, which, upon translocation into the nucleus, regulates downstream genes including BMP4. BMP4 may inhibit cellular proliferation and is a prime candidate for mediating the effect of Shh on smooth muscle patterning during bladder development. Other signaling molecules, such as TGF-β and SRF, likely have a role in bladder smooth muscle differentiation and may interact with the Shh pathway. The mechanism through which Shh affects cellular proliferation in the bladder is uncertain but MPF has been shown to be a Shh-responsive complex that regulates mitosis in other systems.
